Pathway figure: Notch3-Mediated mTOR Signaling Pathway Is Involved in High Glucose-Induced Autophagy in Bovine Kidney Epithelial Cells
Paper: Notch3-Mediated mTOR Signaling Pathway Is Involved in High Glucose-Induced Autophagy in Bovine Kidney Epithelial Cells. Yaocheng Cui, et al. Molecules. 2022 May;27(10):3121. PMC9143202, F9
Possible Homo sapiens genes, matched automatically to the figure's text: ATG13, ATG3, NOTCH3
Possible Mus musculus genes, matched automatically to the figure's text: Atg13, tor, Atg3, Notch3

Caption: Schematic diagram for the proposed autophagy signaling pathways in MDBK cells regulated by HG. This study provides some theoretical basis for the pathogenesis and treatment of nephropathy induced by hyperglycemia, such as diabetic nephropathy and stress hyperglycemia.
